A drug

Properties
  Formula: C10H14ClN. HCl
  Exact mass: 219.0582
  Mol weight: 220.14

Efficacy
  Appetite suppressant

Class
  Gastrointestinal agent
  DG01705  Anoretic
  DG01704  Phenethylamine anorexic

Name of this drug: Chlorphentermine hydrochloride (USAN)
KEGG drug D03476
Also called: Pre-sate (TN)

Classification
  Drug groups > Gastrointestinal agent > DG01705  Anoretic > DG01704  Phenethylamine anorexic

Cross-references
  CAS: 151-06-4
  PubChem: 17397612
  LigandBox: D03476
